MNXR156599: EX M00234

Reaction: 1,2-Diacylglycerol-Chylomicron-Pool (MNXM1089012) [side 1] = 1,2-Diacylglycerol-Chylomicron-Pool (MNXM1089012) [side 2]
Mass and charge balanced. Transport between compartments.

The same reaction in each source database:
- BiGG EX_M00234_e (EX M00234): 1,2-Diacylglycerol-Chylomicron-Pool [model boundary] = 1,2-Diacylglycerol-Chylomicron-Pool [extracellular]
